Conservation and divergence: Regulatory networks underlying reproductive branching in rice and maize
Conservation and divergence: Regulatory networks underlying reproductive branching in rice and maize. Yanfang Du, et al. J Adv Res. 2022 Nov;41:179-190. PMC9637487, F3

Auxin and cytokinins regulate the meristem size and axillary bud outgrowth. (A) Scanning electron microscope image of 1–2 mm maize inflorescence meristem with suppressed bract primordia and developing axillary meristem. (B) Genes associated with the auxin biosynthesis, transport, and signal pathway, regulating the inflorescence branching in maize. Genes indicated in blue color are involved in the coordination between auxin-cytokinins signal. (C) The expression domain of key genes in (B). (D) Genes associated with the cytokinins biosynthesis, transport, and signal pathway, regulating the inflorescence branching in rice. Genes indicated in blue color represent maize genes or those coordinating the auxin-cytokinins signal. In the green frame, a higher ratio of cytokinins/auxin leads to large panicles with more branches in rice. Genes mentioned above are also listed in Supplementary .

Text mining of the figure suggests these Homo sapiens genes: OSER1, DST, SP3, AGO2, SPI1
